Aflatoxin B1 (part 3 of 7)
Homo sapiens, Comparative Toxicogenomics Database, MeSH D016604

- HSD3B1, HSD3BP5, HSPA4L, HSPB2, ICOSLG, IDS, IFI6, IGFALS, IGFBP3, IL11, IL33, INKA2, JUNB, KANK3, KCTD11, KIAA0753, KIF3B, KLHL24, KLRC4, KREMEN2, KRT19, L3MBTL2, LAMA3, LAMB3, LAMP3, LDB1, LGALS7, LGALS7B, LHX6, LIF, LIMD2, LINC00174, LNPEP, LOXL1, LOXL4, LRATD2, LRRC73, LY6D, LYSMD2, MAB21L3, MAF, MAFB, MAP3K12, MAPK11, MAPKBP1, MAST4, MBOAT4, MC1R, MCAM, MCHR1, MCL1, METRNL, METTL27, MFGE8, MGLL, MIB2, MICALL2, MIR22HG, MKLN1, MMP3, MT1B, MT1E, MT1G, MT1H, MT1L, MT1X, MT2A, MTMR9LP, MUC13, MUC5AC, MYO6, MYOM1, N4BP2L1, NAT8B, MT-ND1, NEAT1, NEURL2, NKD2, NLRX1, NPHS2, NPPC, NTS, NUAK1, NUAK2, OSBPL3, OTOA, OTUB2, OVOL1, P4HA2, PALM, PDE2A, PDLIM7, PEAR1, PERM1, PERP, PEX39, PGAP1, PHAX, PHC1, PHLDA2, PHLDB3, PJVK, PLAC8, PLD1, PLEKHF1, PLEKHM3, PLIN2, PML, PNRC1, PODXL, POLD4, PPFIBP1, PRDM12, PRKAB1, PRKY, PTAFR, PTBP3, PTPRE, RAB37, RAB43, RAC2, RALGDS, RAP2B, RAPGEF3, RASAL1, RASD1, RBBP6, RBM24, RBM47, RDH10, RGMA, RHBDF1, RHOD, RIIAD1, RIOK3, RIPOR2, RND3, RNF213, RSL1D1, RTL8C, S1PR4, SAMD4A, SAMD8, SAT1, SCGB1D2, SCGB3A1, SEMA3F, SERPINA6, SERPINB8, SERTAD2 (PMID 21641981)
- SF3B3, SGK2, SH2D2A, SHROOM2, SHROOM3, SLC12A2, SLC16A5, SLC1A2, SLC25A51, SLC2A5, SLC30A1, SLC35G2, SLC43A2, SLC44A5, SLC6A12, SLC7A6, SMAD3, SMOX, SMTN, SNAI3, SNN, SOX7, SPATA25, SPATA7, SPEG, SRA1, SRARP, STARD5, STARD9, STAT1, STAT3, STING1, STK17A, STK4, STXBP4, SUSD6, TAB3, TBC1D3B, TBC1D3F, TBX15, TDH, TENT5A, TEP1, TGFBR1, TGM1, TGM4, TGM5, THAP2, TIGD3, TINCR, TM7SF3, TMEM190, TMEM217, TMEM40, TMEM68, TNFRSF10B, TNFRSF10D, TNFRSF14, TNFSF4, TNNI2, TNP2, TNS1, TNS4, TNXB, TOB1, TOR1AIP2, TP53TG1, TPM2, TREH, TRIB1, TRIM29, TRIM69, TRIOBP, TSPAN1, TSPAN33, TWF2, UBALD2, UBE2H, UBR1, UCA1, UGT2B10, UGT2B17, UGT2B28, UGT2B7, UNC45B, USP2, VMP1, VWF, WFDC2, WFIKKN2, WWC3, XPC, ZAP70, ZBTB20, ZFYVE1, ZG16B, ZMAT3, ZNF195, ZNF211, ZNF30, ZNF337, ZNF383, ZNF385A, ZNF425, ZNF440, ZNF506, ZNF562, ZNF641, ZNF658B, ZNF707, ZNF79, ZNFX1, ZP3 (PMID 21641981)
- ABRACL, ACTA2, ADGRG1, AEN, AK1, ANKRA2, APLP1, APOBEC3B, APOBEC3G, AQP3, ARG2, ARHGAP27, ARL8A, ASTN2, ATG16L2, BLOC1S2, BTG1, BTG2, C11orf96, C3orf52, CABYR, CAPN2, CCL15, CCN1, CD3D, CD9, CDIP1, CDKN1A, CEL, CERS5, CLTRN, CMBL, COL5A2, CPEB4, CSGALNACT1, CSTA, CTHRC1, CXCL8, CYFIP2, CYGB, CYP3A43, CYP3A5, CYP3A7, DAO, DCP1B, DDB2, DEPP1, DGKA, DKK4, DPYSL4, DRAM1, DUOX2, DUSP5, E2F7, EDA2R, EDN1, EGR2, EID2B, EIF2AK4, EPHA2, EPS8L2, FADS3, FAS, FCGBP, FDXR, FOSL1, FXYD2, GAL3ST4, GASK1B, GBP2, GDF15, GINS4, GLS2, GPC1, GPRC5B, GSDME, GSN, ICAM4, IER3, IER5, IGDCC4, IGFBP1, IGFBP2, IGFBP4, IGFBP7, IKBIP, INPP1, IP6K3, ISCU, ISYNA1, JUN, KITLG, KRT15, KRT23, KRTAP3-1, LACC1, LAPTM5, LCN15, LEFTY1, LETM2, LRP10, LY96, MATN3, MDM2, MICALL1, MOSPD1, MR1, NABP1, NANOS1, NAT8, NECTIN4, NEURL1B, NGFR, NMB, NOPCHAP1, NR0B2, NTPCR, NUP62CL, NUPR1, ORAI3, ORMDL2, OSMR, PAEP, PALLD, PDE4C, PDE6C, PGF, PHLDA3, PLK2, PLK3, PLP1, PLTP, PLXNB2, PMAIP1, POLH, PPM1D, PRAP1, PROCR, PRSS30P, PSTPIP2, PTCHD4, PTGR2, QPCT, RAD51C, RBP1, REEP2, RETSAT, RGCC, RGS20, RHBDF2 (PMID 21632981)
- RHOC, RMI2, RRAD, RRM2B, RRN3P3, S100A3, S100A6, SAA4, SDC1, SERPINE1, SERPINE2, SERTAD1, SESN1, SESN2, SHBG, SLC25A45, SLC40A1, SLC48A1, SLC4A11, SLC51B, SLC52A1, SMIM11, SPAG1, SPATA18, SPINK1, STOM, SULF2, SULT1C4, SYNGR3, SYTL1, TAF15, TAP1, TGFB1I1, TIGAR, TIMP1, TMC7, TNFRSF10A, TP53I3, TP53INP1, TP53INP2, TREM2, TRIAP1, TRIM22, TRIM38, TUBA4B, TUBB6, TXNIP, TYMSOS, TYRP1, UBASH3B, YPEL3, ZNF561, ZSCAN4 (PMID 21632981)
- ABCA4, ACER2, ADGRE1, ADH1A, AKR1B10, ALDH1A3, ALPP, ANKRD30BL, APCDD1L-DT, ARHGAP31, ATP2B4, BMF, CALB2, CASP14, CCR1, CD70, CEMIP, CFAP96, CGB7, CLDN2, COCH, COL14A1, CYB561A3, CYP1B1, CYP1B1-AS1, CYTH4, DCN, DEPTOR, DRD5P2, EDNRA, EML2-AS1, F2RL2, FAT2, FBLN1, FGF5, FOSB, FOXA3, GJA3, GNG2, GPRC5A, GPRIN3, GRIA3, HK2, IGFL2-AS1, IKZF3, IL21R, ITGA11, KIF3C, KSR2, LAMA4, LHX4, LINC00525, LINC00941, LINC01477, LINC02762, LRFN1, LUARIS, LUCAT1, LUM, MB21D2, MIR100HG, MIR663AHG, MIR663B, MMP2, MSX2P1, NEFL, NFE2, NLRP11, NPR1, NPY4R, NQO1, NRGN, PLXNB3, PRKAR2B, RAP1GAP, RUNX2, S100A14, S100A2, S100A8, S100A9, SBK1, SCN1A, SH3BP5, SLC14A1, SLC16A6, SLC26A2, SLC37A2, SLC6A6, SLC7A5, SLCO2A1, SPANXC, SPANXD, STC2, STON2, SYT12, TAC1, TCAF2, THSD1, TIPARP, TLR6, TMEM156, TRABD2A, TUBA1A, UGT2B11, UGT2B15, VSTM2L, WNT7B, ZMIZ1-AS1, ZNF850 (PMID 32234424)
- CRABP2, EGR1, FLNC, RIPPLY3, RRAS, SFN, TNFSF9, TUBA4A (PMID 21527772)
- AHR, CYP1A2, CYP2B6, CYP2C9, NR1I2, NR1I3 (PMID 21994236)
- CXCR4, FZD7, OPCML, SFRP2, XIAP (PMID 28943387)
- ABCC2, ABCG2, HSD17B1, SLC22A11 (PMID 23402939)
- BECN1, CYBB, MAP1LC3A, MAPK1 (PMID 34396909)
- CASP3, CASP8, CASP9, SOD1 (PMID 27017951)
- CDKN2A, EGF, GLI1, IL6 (PMID 28965971)
- AFP, IGF1R, IGF2 (PMID 20036727)
- NAT1, NAT2, SULT1B1 (PMID 31542801)
- CXCR1, CXCR2 (PMID 18316174)
- CYP19A1, CYP1A1 (PMID 21296134)
- E2F1, ID1 (PMID 15120964)
- FBXW7, RAD51 (PMID 29445054)
- CRH (PMID 26026912)
- DUOX1 (PMID 31555880)
- IL1B (PMID 32607778)
- NDE1 (PMID 30157460)
- PRMT5 (PMID 27242039)
- TNFAIP3 (PMID 21873647)
- TP53 (PMID 30668976)
- UGT1A1 (PMID 29549414)

Aflatoxin B1 results in decreased expression of mRNA:
- A1BG, AAMDC, ABAT, ABCA1, ABCA5, ABCA6, ABCB11, ABCC11, ABCC6, ABCC9, ABLIM2, ABRACL, ACAA1, ACMSD, ACOT1, ACOT13, ACOT2, ACOT4, ACOT7, ACOX2, ACSL1, ACSL4, ACSM3, ACSM5, ACTN4, ADAMTS13, ADAMTSL3, ADARB1, ADARB2, ADGRG2, ADH4, ADHFE1, ADSS1, AFG1L, AGAP1, AGBL2, AGFG2, AGL, AGMO, AGTR1, AGXT2, AHSG, AIF1, AIG1, AKAP7, AKR1C4, AKTIP, ALAD, ALDH6A1, ALKBH7, AMPD3, ANGPT1, ANGPTL7, ANK3, ANO3, ANO5, ANXA10, ANXA6, ANXA9, AOPEP, APCS, AQP7, AQP8, ARHGAP10, ARHGAP28, ARHGAP4, ARHGAP44, ARID5A, ARMC9, ARRDC3, ASB13, ATG7, ATP1A2, AUH, B3GAT1, BAAT, BABAM2, BANK1, BBOX1, BCHE, BCO2, BDH2, BET1, BKGD, BMERB1, BPHL, BRD3, BST1, BTBD16, C11orf52, C14orf93, C1orf21, C1orf54, C1RL, C3orf22, C4BPA, C4BPB, C4orf33, C8B, C8G, CA8, CABP7, CACNA1E, CAMK2B, CAMK2N2, CCDC170, CCDC28A, CCDC89, CCT6B, CDH1, CDH12, CDH24, CDK14, CDKL5, CENPP, CEP57, CEP70, CFAP70, CFHR2, CHST8, CIRBP-AS1, CLDN7, CLEC16A, CMTM8, CNGA1, CNKSR3, CNTNAP4, COL18A1, COMMD1, COMMD7, COQ5, COX6A2, CPA6, CPEB3, CPNE6, CREB3L4, CRP, CRY2, CSMD3, CSRP2, CSTPP1, CYB5A, CYP2A7P1, CYP2C18, CYP2C19, CYP2C8, CYP2E1, CYP39A1, CYP3A4, CYP3A5 (PMID 22100608)
- CYP3A7, CYP4A11, CYP4X1, CYP7A1, CYP8B1, DAPK2, DCLK1, DCXR, DDT, DENND10, DHRS12, DHTKD1, DIAPH2, DIO2, DIPK1B, DLGAP1, DLGAP3, DMKN, DNMT3L, DOCK4, DPH6, DPYS, DUX4L1, DYRK4, DYSF, DZIP3, ECHDC2, ECM2, EDIL3, EFCAB12, EHBP1, ELMO1, ELP4, EMILIN2, EN2, ENOX1, ENPP1, EPHX2, ERBB4, ERC2, ERICH5, ETNPPL, ETV1, EVA1A, EVL, EXOC6, EYA2, F13B, F7, FAAH2, FAM117A, FAM13A, FAM153B, FAM20C, FAM81B, FBLN7, FBXL14, FBXL15, FBXL17, FBXO15, FBXO16, FBXO24, FBXO32, FBXO36, FBXO8, FCN2, FETUB, FGF12, FGFR2, FHOD3, FICD, FIG4, FILIP1, FLVCR1-DT, FMO3, FMO4, FOXA1, FRY, FSTL5, FYN, FZD4, G0S2, GALK2, GALR3, GALT, GAREM1, GARIN5A, GAS2, GBA3, GBP7, GCDH, GCGR, GCHFR, GFRAL, GHR, GIMAP7, GJB1, GLDC, GLI1, GLIPR1, GLIS1, GLRX, GLTPD2, GLYAT, GLYATL1, GLYCTK, GMDS, GNMT, GOLPH3L, GPAM, GPLD1, GPM6A, GPR150, GPR153, GPR160, GPR88, GPT, GRAMD1C, GRB14, GRM2, GSTT1, GSTZ1, GUCY2F, GULP1, GUSBP15, GUSBP2, GXYLT2, GYG2, HACL1, HAO2, HCAR1, HCN4, HELZ, HERPUD1, HHAT, HIGD1A, HJV, HLF, HNF1A, HNF1A-AS1, HNF4A, HNMT, HOGA1, HOMER1, HOMER2, HPGD, HSD11B1, HSD3B1, HSH2D, ICA1 (PMID 22100608)
- IDH1, IDNK, IFFO1, IFT122, IGFALS, IGFLR1, IL1RN, INHBA, INVS, IQCK, IQGAP2, IRS1, ITGB2, ITM2C, ITPR2, JAKMIP3, JAML, JARID2, JAZF1, JUN, KALRN, KBTBD3, KCNJ16, KCNJ8, KCNK5, KCNS3, KDM4C, KDR, KHK, KIAA1671, KIF13B, KIZ, KLC4, KLHDC2, KLHDC9, KLHL3, KLKB1, KMO, KRT222, KYAT1, LCE5A, LDHD, LIFR, LIMS2, LIN7A, LINC00482, LINC01555, LINC02907, LPAR3, LPP, LRP1B, LRRC31, LRRTM3, MACROD2, MAD1L1, MAFB, MAGI3, MAN1A1, MAP3K13, MAP7, MARCHF1, MASP1, MBL2, MCCC1, MCEE, MCF2, MCTP2, MEF2C, MEGF6, METTL25, MGAT4A, MGMT, MIA2, MICU1, MIR1915HG, MIR99AHG, MLXIPL, MMACHC, MMUT, MPST, MRC1, MREG, MSMO1, MSRB1, MST1, MTARC2, MTHFS, MTMR4, MYO7A, MYOM2, NAIP, NAT2, NBEAL1, NCOA1, NDRG2, NEAT1, NEB, NET1, NEUROG3, NFASC, NFIL3, NHLRC3, NHSL1, NIPSNAP3A, NME7, NOL4, NOX4, NOXO1, NPR3, NRBP2, NRTN, NRXN2, NSMCE2, NTHL1, NTN1, NTNG2, NUDT13, NUDT16, OCA2, OCEL1, OCLN, OGDHL, OTC, PAGE4, PAIP2B, PALMD, PAPSS2, PAQR9, PARD3B, PARVB, PATJ, PBLD, PC, PCCA, PCDH9, PCK1, PCSK4, PDAP1, PDSS2, PECR, PEPD, PEX11A, PFKFB1, PFKM, PGM3, PHYHD1, PID1, PIEZO2, PIK3C2G, PKIG (PMID 22100608)
- PKM, PLA2G1B, PLCG2, PLCL1, PLGLB1, PLXNC1, PMEL, PNMA3, PNMA5, POC1A, POPDC3, POTEB, POU3F3, PPARA, PPM1B, PPM1K, PPP1R12B, PPP1R16A, PPP1R1A, PPP1R1C, PPP2R1B, PPP2R2B, PRIM2, PRKAG2, PRKCZ, PRKG1, PROC, PRODH2, PROX1, PRPF19, PRPS1, PRPSAP1, PRR15L, PRTN3, PTPRJ, PXMP2, PXMP4, QTGAL, RAB3C, RAD54L2, RAPGEF2, RBKS, RBMXL3, RBP5, RCAN2, RDH16, REEP6, REPS1, REPS2, RERGL, RFTN1, RGN, RIDA, RILP, RNF43, RNGTT, ROBO1, RORA, RPL22L1, RPP25L, RPS6KA2, RPTOR, RSRC1, RUSF1, RWDD2A, SALL3, SC5D, SCGB1D1, SCGB1D2, SCGN, SCN9A, SDC2, SDK1, SEC24A, SEC24D, SEC31B, SEL1L, SELE, SELENOP, SEMA3D, SEMA5B, SEMA6A, SENP7, SEPHS2, SERPINA4, SERPINA5, SERPINF1, SETBP1, SFXN5, SH3BGR, SHANK1, SIGIRR, SKAP1, SLC16A12, SLC16A13, SLC17A4, SLC1A1, SLC22A7, SLC22A9, SLC25A10, SLC25A33, SLC2A10, SLC2A2, SLC31A1, SLC33A1, SLC37A4, SLC38A3, SLC38A4, SLC39A5, SLC41A2, SLC41A3, SLC47A1, SLC4A4, SLC67A1-AS, SLC6A13, SLC6A16, SLC7A7, SLC9A9, SLC9C1, SLCO1B1, SLCO2B1, SMPDL3A, SMPX, SNTB1, SNTB2, SOBP, SORBS1, SORCS2, SOWAHA, SOX17, SPARCL1, SPATA17, SPNS2, SPOCK3, SPSB1, SRD5A2, SSR4P1, ST6GAL1, STAC2, STAG3, STAG3L1, SUGCT, SULT1B1, SULT2A1, SUSD3, SUSD4, SYT1, SYT17, SYTL3, TAFA2 (PMID 22100608)
- TAS2R20, TBC1D19, TBL1Y, TDO2, TESK2, TF, TG, THAP8, THSD7A, TIAM2, TLCD4, TM4SF4, TMEM100, TMEM135, TMEM141, TMEM143, TMEM176A, TMEM256, TMEM266, TMEM37, TMEM53, TMEM86B, TMPRSS2, TMPRSS6, TNFRSF10C, TPK1, TPSG1, TPTE2, TRAPPC6A, TRIML1, TRPC3, TSHZ2, TSNARE1, TTC39A, UBL3, USF3, USP13, USP30, USP43, UST, UTRN, UTS2R, VAV3, VEPH1, VXN, WARS2, WASHC3, WDR88, WIPI1, WNT5A, WWC2, ZBED3, ZBTB20, ZC3H18, ZC3H6, ZFYVE9, ZNF189, ZNF277, ZNF362, ZNF385B, ZNF521, ZNF541, ZNF575, ZNF579, ZNF609, ZNF652, ZNF750 (PMID 22100608)
- A1CF, A2M, A2M-AS1, ABCA8, ABCG1, ABCG5, ABCG8, ABHD14B, ACACA, ACACB, ACADM, ACADS, ACADSB, ACAT2, ACBD5, ACCS, ACOT12, ACP2, ACP5, ACSF2, ACSM1, ACVR1C, ADGRD1, ADH1A, ADH1B, ADH1C, ADIPOR2, ADIRF, ADORA2A-AS1, AGMAT, AK4, AKR1A1, AKR7A3, ALDH1L1, ALDH2, ALDH4A1, ALDH5A1, ALDOB, ALDOC, AMDHD1, AMT, ANG, ANKRD30BL, ANKRD35, ANKS4B, ANPEP, APOC1, APOC1P1, APOC3, APOE, APOF, APOL3, APOL6, AQP9, ARHGEF37, ARL4D, ARRDC2, ARRDC4, ARSL, ASAP3, ASGR1, ASL, ASMTL, ATF5, ATP2B2, ATP6V0E2, AZGP1, BACE1, BAIAP2-DT, BCKDK, BDH1, BOK, C10orf95-AS1, C1orf115, C1QTNF3, C1R, C2, C2orf72, C3P1, C5, C9, CADPS2, CAPN12, CAPN5, CBLC, CCDC69, CCL16, CD14, CD1D, CD81, CDHR5, CDO1, CEBPA, CERS4, CES2, CFB, CFH, CFHR5, CGN, CHDH, CHID1, CHST13, CIDEB, CKAP4, CLCN5, CLIP2, CLRN3, CMBL, CMPK2, CNDP1, CNNM3, CPED1, CPN1, CPN2, CPOX, CPS1, CRYBG1, CRYM, CSAD, CTDSP1, CTSD, CTSF, CTSO, CXCL10, CYP1A2, CYP27A1, CYP2A6, CYP2A7, CYP2B6, CYP2B7P, CYP2C9, CYP4F11, CYP4F12, CYP4F2, CYP4F22, CYP4V2, CYP51A1, CYP7B1, DAO, DBH-AS1, DEFB1, DGAT1, DGAT2, DHCR24, DHCR7, DHRS3, DMGDH, DNAJC25, DOK7, DPM3 (PMID 27153756)
- DPYSL2, DRAIC, DTWD2, DTX4, EBP, ECI2, EEF1A1, EEF2K, EFCAB11, EHHADH, ELFN1, ELOVL2, ENHO, ENO3, ENPP7, EPHX1, ERBB3, ETFRF1, ETNK2, EVI5, EXPH5, F10, F11, F12, F9, FADS1, FADS2, FAHD2A, FAM149A, FAM174B, FAM184A, FBP1, FBXO2, FCAMR, FCGRT, FDFT1, FDPS, FES, FGA, FGF21, FGFR3, FLVCR1, FMO5, FNDC4, FNDC5, FOLH1, FOXA3, FRAT1, FTCD, FUOM, FUT1, FXYD1, GALM, GAS6-AS1, GATD1, GCAT, GCK, GCKR, GDPD5, GIPC2, GJB2, GLCE, GLUD1, GPC3, GPER1, GPR146, GPR180, GSDMD, GYS2, H19, H6PD, HADH, HAL, HAO1, HDAC6, HDHD3, HGFAC, HHEX, HIBCH, HLA-F-AS1, HMGB1, HMGB2, HMGCS2, HMGN3, HOOK1, HPN, HRG, HSD17B14, HSD17B6, HSD3B7, HSPA5, HSPB9, HYAL1, HYAL3, IDH2, IDI1, IFI44, IFIT1, IFIT2, IFIT3, IFITM1, IGF1, INSIG1, IQSEC1, ITIH1, ITIH3, ITIH4, IYD, JDP2, KANK2, KANSL1-AS1, KBTBD7, KCNB1, KCNN2, KCNT2, KIF12, KLHL13, KNG1, KRT86, KRTCAP3, LAMB2, LCAT, LCLAT1, LECT2, LEPR, LGALS3BP, LGALS4, LINC00844, LINC00957, LINC01018, LIPG, LNX1, LPA, LPIN1, PLPPR1, LRG1, LRRC2, LRRC20, LSR, LTBP3, MACROD1, MAGED1, MAMDC4, MAN1C1, MAP3K11, MAP3K5, MARVELD2, MASP2, MB, MBNL3 (PMID 27153756)
- MBOAT1, METTL15, MFSD2A, MGAT1, MICU3, MID1IP1, MLIP, MMAB, MME, MOB3B, MPND, MST1L, MTRES1, MVD, MYOM1, N4BP2, NADK2, NAGS, NINL, NOP53, NR1H3, NR1I2, NR1I3, NR3C2, NSDHL, NSMF, NT5DC1, NUAK1, NUSAP1, NYNRIN, OAF, OPLAH, ORAI3, P2RX7, P3H4, PAG1, PAH, PALM3, PANK1, PAOX, PCOLCE, PCOLCE2, PCYOX1, PCYT2, PDGFA, PDIA4, PDIK1L, PEBP1, PGLYRP2, PGM1, PGM2, PGRMC2, PHAF1, PHYH, PIGR, PIGU, PIK3R1, PIPOX, PLA2G4C, PLEKHG6, PLG, PLSCR4, PON1, POR, PPDPF, PPFIBP2, PPP1R3B, PPP1R3C, PPP1R3E, PPP6R2, PRAP1, PRG4, PRRG4, PRSS8, PRXL2A, PTOV1, PXYLP1, PYROXD2, PZP, RAB17, RAB26, RAB8A, RAMP1, RAPGEF4, RAPH1, RARRES2, RASGRP3, RBCK1, RBP4, RDH11, REEP1, RETREG3, RNASE4, RNF128, RNPEPL1, RORC, RTN3, RTP4, S100A14, S1PR1, SALL1, SATB1, SCARB1, SCCPDH, SDC1, SELENBP1, SELENOO, SEMA4G, SEMA5A, SERINC5, SERPINA10, SERPINA6, SERPIND1, SERPINF2, SERPING1, SESN3, SH2B3, SHANK3, SHMT1, SHROOM1, SIPA1L1, SKIDA1, SLC10A1, SLC16A10, SLC16A2, SLC16A4, SLC17A1, SLC22A1, SLC23A1, SLC25A1, SLC25A13, SLC25A18, SLC25A44, SLC28A1, SLC2A13, SLC33A2, SLC35E2A, SLC3A1, SLC43A1, SLC44A3, SLC46A3, SLC51A, SLC5A9, SLC66A2, SLC67A1, SLC6A1, SLC7A2, SLCO1B3, SMAP2, SMARCA1 (PMID 27153756)
- SMIM14, SND1, SNHG19, SNHG33, SNORC, SORL1, SPP2, SSBP3, ST14, STOX2, SUCNR1, SULT1A1, SYMPK, SYNE4, TAPBPL, TAT, TBC1D24, TBC1D8B, TCEA3, TCEAL8, TCIRG1, TENM2, TENT5C, TFR2, TGFBR3, THAP5, THEM6, THRSP, TLE2, TM7SF2, TMEM150A, TMEM169, TMEM170B, TMEM200B, TMEM220, TMEM45B, TMEM63A, TMEM80, TMEM97, TMT1A, TIPE1, TNFSF10, TPST2, TSHZ1, TSKU, TST, TTC36, TTC38, TTC39B, TTC39C, TTPA, TXNDC11, TXNDC16, TXNRD2, TXNRD3, UBA7, UGT3A1, UPB1, VPS51, VSNL1, WNK3, XBP1, XDH, XK, XPNPEP2, ZBED1, ZBED10P, ZGPAT, ZMYND12, ZNF33A, ZNF528, ZNF628, ZNF706 (PMID 27153756)
- LMTK1, ABCB5, ACOT11, ACSL6, ACSM2A, ACSM2B, ACSS2, ADGRV1, ADK, ADNP, AFM, AGPS, AGXT, AIF1L, AIMP1, ALG14, ALOX5AP, ALPK1, AP1M2, APOA5, APOL1, ARB2A, ARHGAP26, ATG10, ATG5, ATXN1, BBS9, BCAS1, BCAS3, BCKDHB, BHMT, BTBD9, C6, C8A, CA5A, CACNB4, CCDC146, CD36, CDC6, CDCA7, CDH15, CERS6, CLDN14, CLIC3, CLYBL, CNTNAP2, COBL, CPB2, CPPED1, CPQ, CRACD, CRACDL, CRADD, CRIP3, CRYL1, CTIF, DENND1A, DHRSX, DOCK1, DOK6, DPF3, DTD1, DUT, E2F2, EAF2, EFR3B, ELL2, ELOVL6, EML1, ENOX2, EPHA1, EPO, ERC1, ERP44, EXOC4, FAF1, FAM111B, FAM151A, FAM20A, MIMS1, FANCC, FARS2, FGGY, FIGN, GALNT16, GATM, GNAZ, GNG4, GNG7, GOLGA6L1, GPC6, GPD1, GSTA2, GSTA3, GSTA5, H2AC20, HDAC4, HERC6, HLCS, HLX, HMGCR, HMGCS1, HNRNPDL, HNRNPU, HP, HPR, IL17D, IL1R2, IMMP2L, IMPA2, ING5, INPP5A, ITSN1, JADE1, KCTD3, KIRREL2, KLB, LARGE1, LGALS2, LHPP, LIME1, LMF1, LRBA, LRIG1, LRMDA, LSS, MAB21L4, MAPT, MCF2L, MCM3, MCM6, MEIS1, MID1, MKI67, MPC2, MRAP, MROH8, MSH6, MSRA, MTSS1, MUSTN1, MVK, MYO10, MYO1D, MYO5B, MYO5BP2, MYRIP, NBAS, NEDD4L, NFE2 (PMID 21641981)
- NFIA, NGEF, NINJ2, NR2F2, OPHN1, P2RY8, PDE11A, PDE9A, PDK1, PFDN6, PIP5K1B, PKLR, PLA2G3, PLCB1, PLPPR1, PNPLA3, POLE2, POLR3G, PPM1H, PRKCA, PRKCE, PTPRK, QTMAN, RAB11FIP4, RAD51B, RBBP4, RIN3, ROR1, RPS6KA3, RTKN2, RUNDC3B, RXRA, SAPCD2, SCAPER, SCD, SEC62, SEC63, SERGEF, SHANK2, SIPA1L3, SLC25A42, SLC2A4, SLC39A11, SLC5A11, SMAD9, SMOC1, SMYD3, SNX29, SPIDR, SQLE, SREBF1, SRSF1, ST3GAL1, ST7, STAU2, STOX1, STX8, SUPT3H, TAFA4, TBC1D16, TBC1D22A, TCF3, THBS4, TJP3, TLN2, TMCC1, TMEM200A, TMTC1, TRAPPC9, TSPAN8, TTC28, TTC7B, TUSC3, U2SURP, UBE2K, UHRF1, UNC93A, USP7, VASH1, VPS13B, WDPCP, YY1, ZCCHC2, ZDHHC14, ZNF395, ZNRF1, ZRANB3 (PMID 21641981)
- ABCA10, ABCC6P1, ACNATP, ACSS1, ADAMTS17, AK8, ALDH1L1-AS2, ALPI, AMOT, ANK2, ANKRD2, ANKS1B, ANO1, ANO4, AQP7P2, AQP7P4, ARHGAP6, ARHGEF4, ASPM, ASPRV1, ATP6V1B1, ATP8B4, AURKA, BCKDHA, C18orf32, C1orf162, C9orf163, CA15P1, CACNA1C, CAMK1D, CCDC3, CCN2, CCNB1, CDC20, CDCA3, CDCA8, CDHR2, CEBPB, CENPA, CENPE, CFAP418-AS1, CFAP58, CHN2, CLEC18B, COL24A1, COL28A1, COL3A1, COL5A2, CPEB2-DT, CPNE4, CPVL, CTNNA3, CX3CR1, CXCL13, CYBA, CYP4B1, DAAM2-AS1, DCDC1, DHRS2, DISC1, DLG2, DLGAP5, DNAH1, DNM1, EBLN2, EPHB2, RUMY2, RUMY4, SACK1D, FBXO43, FCGBP, FGD5, FGF13, FN3K, FOLH1B, FOXH1, FYTTD1P1, GARIN1A, GAS1, GET4, GLDCP1, GNG12-AS1, GPC5, GREB1, GRID1, GRID2, GRIK4, GTSE1, GUCY1A2, H2BC13, H2BC3, H3C12, HIPK1-AS1, HLA-DRB5, HMMR, HORMAD2-AS1, HS6ST3, HSD17B3, ITGA8, JPH2, KARS1P2, KCND3, KCTD16, KIF14, KIF17, KIF18A, KIF20A, KIF26B, KRT4, LINC00702, LINC01088, LINC01239, LINC01554, LINC01619, LINC01954, LINGO2, LRIG2-DT, LTBP1, MALRD1, MAMDC2-AS1, MAPK8IP1, MATN2, MCTP1, MERTK, MFF-DT, MIR3646, MOGAT1, MTCO3P12, MXD3, MYLK3, MYO18B, MYOT, NAALADL2, NEK2, NLRP6, NMNAT2, NOS2, NPAS3, NPSR1-AS1, NRXN3, NSG1, NSUN6, NUF2, OGFR-AS1, OR5H6, OSBP2, OTUD7A, PAK5, PDE8B, PDXP (PMID 32234424)
- PDZK1IP1, PIF1, PKHD1, PLK1, PMFBP1, PNPLA7, PRDM16, PREX1, PRKAR1B, PROB1, PRODH, PRR11, PTH1R, RABGAP1L-DT, RALGPS1, RASGRF2, RASL10B, RCN3, RN7SL396P, RNF217-AS1, RNF32-DT, ROBO2, RSPO2, SAA2, SCARF2, SCART1, SDS, SEC14L5, SEMA6A-AS1, SH3BP1, SH3RF3, SHBG, SLC25A34, SLC2A14, SLC5A1, SMPD3, SNTG2, SOX9-AS1, SPON1, SSTR5-AS1, STXBP5-AS1, SVEP1, SYNDIG1, TCL6, TINAGL1, TMEM178A, TMEM178B, TMEM238, TMEM240, TMEM72, TMPRSS9, TRIM63, TRMT9B, TROAP, TUBA3E, TXNDC5, UNC5B, UPP2, USP30-AS1, WNT2B, WT1-AS, ZBTB7C, ZNF23, ZNF382, ZNF423, ZRANB2-DT (PMID 32234424)
- AADAT, ADH6, AKR1D1, ALDH8A1, ALMS1, AMY2B, ANGPTL8, ARG1, ASB9, ASNS, ATAD2B, BCAT1, CCDC68, CCDC91, CDKAL1, CGNL1, CHST9, CMSS1, CTH, DDC, DDIT4, DEPTOR, DFFB, DIO1, DNAJB9, DPYD, EIF5A, ENPP2, ENPP3, ERLIN1, FABP1, FHIT, GARS1, GSTA1, H3C2, H4C3, HAMP, HNF4G, INHBE, ITPR1, KANK4, KIF16B, LEAP2, LILRB1, LOX, LRP8, MAGI2, MAP2K6, MAT1A, MIXL1, MPP7, MT1G, MT1X, MTARC1, MTHFD2L, MTTP, MYLK, NBEA, NR1H4, PCK2, PCSK9, PHGDH, PIR, PPARGC1A, PTPRN2, RABGAP1L, SCFD2, SCN1A, SERPINC1, SGK3, SHMT2, SKP2, SLC17A2, SLC22A3, SLC25A21, SLC25A43, SLC26A3, SLC30A10, SLC38A11, SLC6A14, SLC7A11, SLC9B2, SLCO4C1, SMCO3, SORBS2, SPTLC3, STAG1, TET1, TMA16, TMEM117, TRIB3, TUBE1, WWOX, XPOT, ZFP69B (PMID 21632981)
- ADAMTS6, ADCY10, ASPG, ASS1, CDH23, CDK1, DEPDC1, FREM2, HJURP, HOTAIR, IL7, KATNAL2, KCNMA1, KCNQ1, OLFM1, PACRG, PRKN, SLC25A48, SLC27A6, STARD4-AS1, SYT2 (PMID 31555880)
- BCL2L1, CDH13, IGFBP3, MET, PDGFRA, PTK2, RELN, TGFBR2, TLR4, TP53 (PMID 28943387)
- CXCR4, INTS1, JUNB, NAV1, POLL, RARRES1, RUNX3 (PMID 28458013)
- ATP2A1, DAP, FTX, LINC00574, SNED1, TOX3 (PMID 30157460)
- GRIN1, LPO, MAP2, MTOR, OLIG2, SLC6A4 (PMID 34748853)
- CXCR1, CXCR2 (PMID 18316174)
- ESR1, TWIST1 (PMID 28965971)
- PDCD4, TPD52 (PMID 21873647)
- AFP (PMID 20036727)
- CAT (PMID 27017951)
- CLDN3 (PMID 27153755)
- PRKN (PMID 35690182)
- VDR (PMID 25483621)

Aflatoxin B1 results in increased methylation of intron:
- AAK1, AANAT, ABCA1, ABCA15P, ABCA2, ABCA3, ABCA4, ABCB1, ABCB10, ABCC6P1, ABHD13, ABHD2, ABL2, ABLIM2, ABO, ACADSB, ACOT2, ACOXL, ACP6, ACSBG2, ACSF3, ACSL3, ACSM1, ACTN2, ACTN4, ACTR10, ACTR3C, ACTR5, ACYP2, ADAM2, ADAM28, ADAMTS12, ADAMTS16, ADAMTS19, ADAMTS2, ADAMTS20, ADAMTSL1, ADARB1, ADCY2, ADCY5, ADD3, ADGRB2, ADGRF1, ADGRG1, ADGRG4, ADGRG5, ADGRG7, ADGRL2, ADGRL3, ADGRL3-AS1, ADK, ADORA1, ADRA1A, AEBP2, AFAP1L1, AFF1, AFF4, AFG1L, AFG2A, AFG3L1P, AGAP1, AGFG1, AGPAT2, ALOX12, ALOXE3, AMPH, ANAPC2, ANK2, ANKFN1, ANKFY1, ANKH, ANKHD1, ANKLE2, ANKRD16, ANKRD26P1, ANKRD30A, ANKRD31, ANKRD42, ANKS6, ANO6, ANTXR2, ANXA11, AOAH, AOX3P-AOX2P, AP2A1, AP3D1, APBA2, APBB1IP, APCDD1, APCDD1L-DT, APOBEC3B, APOBEC3H, APOD, APTX, AR, ARAP1, ARFGAP3, ARFRP1, ARHGAP1, ARHGAP15, ARHGAP35, ARHGAP4, ARHGAP42, ARHGAP44, ARHGAP9, ARHGEF10L, ARHGEF18, ARHGEF6, ARID2, ARID3A, ARL15, ARL5A, ARRB1, ARSB, ARSG, ARX, ASAP2, ASB11, ASCC1, ASF1B, ASPA, ASPG, ASS1, ASTN2, ATCAY, ATF3, ATG7, ATL1, ATOH8, ATP10A, ATP1B3, ATP2A3, ATP2B3, ATP2B4, ATP6V0D1, ATRIP-TREX1, ATXN7L1, AUTS2, AVL9, BABAM2, BACE2, BAHCC1, BAIAP2-DT, BARX2, BBS2, BBS9, BCAM, BCAR3, BCAS3, BCKDHB (PMID 30157460)
- BCL11A, BCL2L14, BCL9, BDKRB2, BEND6, BICC1, BICD1, BICRAL, BIN1, BMPER, BMPR1B, BNC2, BOK, BORCS8-MEF2B, BPIFB3, BRD4, BRF1, BRINP1, BRINP3, BRME1, BRSK2, BRWD3, BST1, BTRC, BUD23, C10orf67, C10orf90, C13orf42, PRMT2IP, CLMB, C1orf141, C1orf174, C20orf203, C5orf67, C6orf132, C8orf34, CA5A, CA6, CA8, CABLES2, CACNA1A, CACNA1C, CACNA2D2, CACNB2, CACNB4, CACNG2, CACUL1, CADM2, CADM2-AS2, CALCR, CALR, CAMSAP1, CAP1, CAPN1, CAPN3, CAPN5, CARD10, CASC8, CASC9, CASK, CASKIN2, CASP8AP2, CASZ1, CATSPERD, CATSPERE, CBR3, CC2D1A, CC2D2A, CCBE1, CCDC110, CCDC125, CCDC137, CCDC144A, CCDC146, CCDC148, CCDC162P, CCDC17, CCDC178, CCDC3, CCDC30, CCDC38, CCDC68, CCDC85A, CCDC88C, CCNF, CCNQ, CCSER1, CD226, CD247, CD300LG, CD70, CD74, CD79B, CD81-AS1, CD8A, CDC123, CDC25A, CDC25B, CDC34, CDC42BPA, CDCA7L, CDCP1, CDH12, CDH13, CDH17, CDH18, CDH18-AS1, CDH22, CDH23, CDH8, CDHR4, CDIP1, CDK12, CDK15, CDKAL1, CDON, CEACAM19, CECR2, CELF3, CELF4, CELF5, CENPP, CENPX, CEP112, CEP128, CEP170, CEP57L1, CEP76, CES1, CFAP100, CFAP206, CFAP418-AS1, CFAP46, CFAP57, CFAP65, CFAP74, CFAP77, CGREF1, CHCHD6, CHD2, CHD5, CHIA, CHLSN, CHN1, CHP1, CHRDL2, CHRM3, CHST11, CHST12, CHST8 (PMID 30157460)
- CIB4, CIBAR1-DT, CIDEC, CIT, CKAP4, CKMT2-AS1, CLASP1, CLEC16A, CLEC17A, CLIC5, CLIP2, CLMN, CLMP, CLN3, CLPB, CLPTM1L, CLSTN1, CLU, CMTM4, CNBD1, CNGA3, CNGB3, CNIH3, CNNM2, CNTN4, CNTN5, CNTNAP2, COG5, COG7, COL11A1, COL11A2, COL18A1, COL19A1, COL20A1, COL23A1, COL24A1, COL27A1, COL4A5, COL5A2, COL6A5, COL6A6, COL8A1, COL8A2, COL9A1, COLGALT1, COMMD1, COPA, CORIN, CORO2B, CORO7, CPAMD8, CPS1, CPT1A, CR1L, CRACD, CRACDL, CRACR2A, CRB2, CREB5, CRTAP, CRTC1, CRYBB1, CSMD1, CSMD3, CT55, CTDSPL, CTIF, CTRB2, CTSA, CTSD, CUX1, CUX2, CYFIP2, CYREN, CYTH3, CYTH4, DAB2IP, DACH1, DACH2, DAGLB, DAOA-AS1, DAW1, DBP, DBT, DBX1, DCAF8L2, DCBLD1, DCHS2, DDX39A, DDX41, DDX46, DDX60L, DEDD2, DENND1A, DENND3, DEPDC5, DGKZ, DHCR24, DHRS12, DHX33, DHX35, DHX37, DHX8, DICER1-AS1, DIP2C, DIRAS1, DIRC1, DISC1, DISP1, DKK3, DLC1, DLGAP4, DMD, DNAH1, DNAH12, DNAH14, DNAH2, DNAH8, DNAH9, DNAJA1, DNAJA4, DNAJC27-AS1, DNM1L, DNM2, DNM3, DNMT3A, DOCK1, DOCK10, DOCK11, DOCK2, DOCK3, DOK4, DPYSL2, DRC10, DRC4, DRD2, DST, DTD1, DTNA, DUSP14, DYM, DYNC1H1, DYNLT2B, DYSF, DZANK1, ECE1, ECHDC2, EDIL3, EDRF1, EEF1A2 (PMID 30157460)
- EEF1D, EFCAB10, EFCAB3, EFCAB6, EFCAB8, EFL1P1, EFR3B, EGFL6, EHBP1, EIF2AK1, EIF2AK2, EIF2AK3, EIF2S3, EIF4B, EIF4E1B, EIF4E3, ELAVL1, ELAVL2, ELF4, ELF5, ELMOD1, ELOVL2-AS1, EMC8, ENAH, ENDOD1, ENG, ENPEP, ENTPD1, ENTPD3, ENTREP2, EP400, EPAS1, EPB41L3, EPB41L4A, EPG5, EPHA2, EPHA4, EPHB2, EPHX3, EPS15L1, EPSTI1, ERBB3, ERC2, ERCC6, ERG, ERI1, ERP27, ERV3-1, ESPNL, ESR1, ESRRG, ESYT1, ETFA, ETFBKMT, ETV6, EVC2, EXD3, EXOC2, EXOC4, EYA1, EYS, F13A1, FAAH2, FABP6, FAH, FAIM2, FAM120A, RETREG1, FAM153A, FAM161B, FAM169A, FAM171B, FAM185A, FAM186A, FAM20C, FAM222A, FAM30C, FAM53B, SACK1B, SACK1C, SACK1F, SACK1G, FAR2, FARP1, FBLN2, FBXL7, FCRL6, FER, FER1L4, FERMT1, FGD3, FGF12, FGF18, FGGY, FGR, FKBP10, FKBP9P1, FLCN, FLI1, FLNA, FMN1, FMNL1, FMNL2, FNDC5, FOXP1, FOXP2, FRG1-DT, FRMD1, FRMD5, FTO, FTSJ1, FUBP3, FXYD6, GAB2, GABRG3, GABRR2, GACAT1, GAGE2E, GAL3ST2, GALNT11, GALNT2, GARNL3, GAS6, GAS7, GASK1A, GATA3, GATA5, GATAD2A, GBF1, GCNT7, GDPD5, GEMIN2, GFOD1, GFRA1, GFRA2, GGTA1, GHR, GIGYF2, GJA1, GLIPR2, GMDS-DT, GMPR, GNA12, GNA14, GNA14-AS1, GNAI1, GNAL, GNAZ, GNB1L, GNG12 (PMID 30157460)
- GNPDA2, GOLGA8A, GOSR1, GPC1, GPD1, GPHN, GPLD1, GPM6B, GPR137C, GPR39, GRAP2, GRB10, GRB2, GREB1, GRIN2B, GRIN3B, GRIP1, GRK4, GRM1, GRSF1, GRWD1, GS1-279B7.1, GSE1, GSG1, GTSE1, GUCY2EP, GYPC, H6PD, HAUS7, HAUS8, HAVCR1, HDAC8, HDAC9, HEATR5A, HECTD2-AS1, HECW1, HECW2, HELZ, HERC3, HERC4, HEXD, HHIPL1, HIPK2, HIVEP2, HM13, HMCN1, HMCN2, HMX1, HNRNPUL2, HOGA1, HOOK2, HPCAL1, HPCAL4, HPR, HPS4, HR, HS1BP3, HS3ST1, HS6ST1, HS6ST3, HSD17B6, HTR2C, HUNK, HYDIN, ICE1, IDUA, IFT80, IGF1R, IGF2R, IGFBP2, IGHMBP2, IGSF9B, IL10RB, IL1RAP, IL23R, IL27RA, IL2RA, IL4R, IL6R, INPP5A, INPP5D, INSR, INTS1, INTS2, INTS4, INTS4P1, INTS8, INVS, IPO11, IPPK, IQANK1, IQCK, IQSEC1, IRF2, IRX1, ISOC2, ITCH, ITGA8, ITGAE, ITGB1, ITGB8, ITPK1, ITPR3, ITSN1, ITSN2, JAM3, JARID2, JAZF1-AS1, JCAD, JMJD7-PLA2G4B, JPX, ANOS1, KALRN, KANK1, KANK4, KAT2B, KAT6B, KATNIP, KBTBD12, KCNA2, KCNAB1, KCNC2, KCND3, KCNE2, KCNH6, KCNH8, KCNIP3, KCNK12, KCNK15-AS1, KCNK16, KCNK2, KCNK4, KCNMB2, KCNQ3, KCNT1, KCP, KCTD16, KCTD8, KDM4A, KDM4B, KDM6A, KHDC1, KIAA0930, KIAA1328, KIAA2012, KIF13B, KIF1A, KIF21A, KIF21B, KIF24 (PMID 30157460)
- KIF26B, KIF3B, KIF3C, KIF6, KIFC3, KIRREL3, KLHL1, KLHL13, KLHL22, KLHL33, KMT2B, KREMEN1, KSR1, L1CAM, L3MBTL2, L3MBTL4, LAMA2, LAMA3, LANCL1-AS1, LARS1, LAT2, LCN2, LCOR, LCORL, LDB3, LDLRAD3, LGMN, LGR5, LHFPL2, LHFPL3-AS2, LHFPL4, LHFPL6, LHX4, LHX9, LIG3, LINC00114, LINC00189, LINC00229, LINC00261, LINC00330, LINC00448, LINC00457, LINC00470, LINC00504, LINC00511, LINC00534, LINC00540, LINC00578, LINC00587, LINC00592, LINC00620, LINC00630, LINC00661, LINC00824, LINC00958, LINC00963, LINC00971, LINC00972, LINC00989, LINC00993, LINC01012, LINC01019, LINC01029, LINC01036, LINC01037, LINC01060, LINC01098, LINC01119, LINC01121, LINC01122, LINC01134, LINC01187, LINC01189, LINC01194, LINC01235, LINC01238, LINC01250, LINC01307, LINC01324, LINC01340, LINC01456, LINC01483, LINC01492, LINC01494, LINC01505, LINC01515, LINC01581, LINC01597, LINC01608, LINC01720, LINC01743, LINC01753, LINC01841, LINC01878, LINC01894, LINC01924, LINC01947, LINC02008, LINC02018, LINC02026, LINC02044, LINC02052, LINC02162, LINC02167, LINC02188, LINC02210-CRHR1, LINC02236, LINC02241, LINC02267, LINC02346, LINC02365, LINC02376, LINC02387, LINC02388, LINC02476, LINC02487, LINC02505, LINC02511, LINC02516, LINC02520, LINC02523, LINC02567, LINC02568, LINC02627, LINC02906, LINGO1, LIPA, LMAN2L, LMBRD1, LMCD1, LMNB1-DT, LMO1, LMX1B, LOHAN2, LOXL2, LPCAT1, LPP, LRBA, LRMDA, LRP5, LRP6, LRRC27, LRRC40, LRRC42, LRRC56, LRRC69, LRRC74A, LRRC75A, LRRC8C, LRRC8D (PMID 30157460)
